MNXR171112: reaction in the MetaNetX namespace

Reaction: H(+) (MNXM1) + NADPH (MNXM738702) + 4-methylpentanal (MNXM992) = 4-methylpentan-1-ol (MNXM37636) + NADP(+) (MNXM5)
Mass and charge balanced.

The same reaction in each source database:
- Rhea 58436: 4-methylpentan-1-ol + NADP(+) = 4-methylpentanal + NADPH + H(+)
- VMH HMR_1931: h + Nicotinamide adenine dinucleotide phosphate - reduced + 4-methylpentanal => Nicotinamide adenine dinucleotide phosphate + 4-Methylpentan-1-Ol
